MNXR178979: TRANS-RXNAVI-26732.ce.brachyexp.CPD-9446_CPD-9446

Reaction: H(+) (MNXM1) [side 1] + 1,5-anhydro-D-mannitol (MNXM3777) [side 1] + ADP (MNXM40333) [side 1] + phosphate (MNXM9) [side 1] = 1,5-anhydro-D-mannitol (MNXM3777) [side 2] + ATP (MNXM3) [side 1] + H2O (WATER) [side 1]
Mass and charge balanced. Transport between compartments.
Compounds:
- H(+) (MNXM1; mnx:PROTON), H, charge 1, SMILES [H+]
- 1,5-anhydro-D-mannitol (MNXM3777; chebi:49182), C6H12O5, charge 0, SMILES OC[C@H]1OC[C@@H](O)[C@@H](O)[C@@H]1O
- ADP (MNXM40333; chebi:456216), C10H12N5O10P2, charge -3, SMILES NC1=NC=NC2=C1N=CN2[C@@H]1O[C@H](COP(=O)([O-])OP(=O)([O-])[O-])[C@@H](O)[C@H]1O
- phosphate (MNXM9; chebi:43474), HO4P, charge -2, SMILES [H]OP(=O)([O-])[O-]
- ATP (MNXM3; chebi:30616), C10H12N5O13P3, charge -4, SMILES NC1=NC=NC2=C1N=CN2[C@@H]1O[C@H](COP(=O)([O-])OP(=O)([O-])OP(=O)([O-])[O-])[C@@H](O)[C@H]1O
- H2O (WATER; mnx:WATER), H2O, charge 0, SMILES [H]O[H]

The same reaction in each source database:
- ModelSEED rxn29759 (TRANS-RXNAVI-26732.ce.brachyexp.CPD-9446_CPD-9446): H2O [inside] + ATP [inside] + 1,5-Anhydro-D-mannitol [outside] = ADP [inside] + Phosphate [inside] + H+ [inside] + 1,5-Anhydro-D-mannitol [inside]
